EC 3.2.1.3: glucan 1,4-alpha-glucosidase (BRENDA) (part 9 of 16)

Protein in Athelia rolfsii: AHU 9627 [Nagasaka 1998]
Substrates and products in Athelia rolfsii: amylopectin + H2O -> D-glucose + ? [Nagasaka 1998]; amylose + H2O -> glucose + ? [Nagasaka 1998]; amylose DP 18 + H2O -> beta-D-glucose + amylose DP 17 [Nagasaka 1998]; glycogen + H2O -> glucose + ? [Nagasaka 1998]; isomaltose + H2O -> glucose [Nagasaka 1998]; maltoheptaose + H2O -> ? [Nagasaka 1998]; maltohexaose + H2O -> ? [Nagasaka 1998]; maltopentaose + H2O -> ? [Nagasaka 1998]; maltose + H2O -> 2 glucose [Nagasaka 1998]; maltotetraose + H2O -> ? [Nagasaka 1998]; maltotriose + H2O -> maltose + glucose [Nagasaka 1998]; panose + H2O -> ? [Nagasaka 1998]; starch + H2O -> glucose + ? (soluble) [Nagasaka 1998]; starch + H2O -> glucose + ? (raw starch and gelatinized starch) [Nagasaka 1998]
KM in Athelia rolfsii: 0.0002 mM for starch (soluble, glucoamylase G1 or G3) [Nagasaka 1998]; 0.0002 mM for amylopectin (glucoamylase G2 or G3) [Nagasaka 1998]; 0.0003 mM for starch (soluble, glucoamylase G2) [Nagasaka 1998]; 0.0003 mM for amylopectin (glucoamylase G1) [Nagasaka 1998]; 0.0005 mM for glycogen (glucoamylase G2) [Nagasaka 1998]; 0.0006 mM for glycogen (glucoamylase G3) [Nagasaka 1998]; 0.0007 mM for glycogen (glucoamylase G1) [Nagasaka 1998]; 0.0021 mM for amylose (DP = 18, glucoamylase G1, G2 or G3) [Nagasaka 1998]; 0.025 mM for maltoheptaose (glucoamylase G2) [Nagasaka 1998]; 0.026 mM for maltoheptaose (glucoamylase G1) [Nagasaka 1998]; 0.027 mM for maltoheptaose (glucoamylase G3) [Nagasaka 1998]; 0.045 mM for maltohexaose (glucoamylase G2) [Nagasaka 1998]; 0.045 mM for starch (soluble, glucoamylase G4) [Nagasaka 1998]; 0.048 mM for maltohexaose (glucoamylase G1) [Nagasaka 1998]; 0.048 mM for starch (soluble, glucoamylase G5) [Nagasaka 1998]; 0.05 mM for maltohexaose (glucoamylase G3) [Nagasaka 1998]; 0.058 mM for maltoheptaose (glucoamylase G5) [Nagasaka 1998]; 0.059 mM for maltohexaose (glucoamylase G4) [Nagasaka 1998]; 0.059 mM for maltoheptaose (glucoamylase G4) [Nagasaka 1998]; 0.06 mM for maltohexaose (glucoamylase G5) [Nagasaka 1998]; 0.063 mM for amylose DP 18 (glucoamylase G4) [Nagasaka 1998]; 0.065 mM for amylose DP 18 (glucoamylase G5) [Nagasaka 1998]; 0.066 mM for maltopentaose (glucoamylase G3) [Nagasaka 1998]; 0.067 mM for maltopentaose (glucoamylase G4 or G5) [Nagasaka 1998]; 0.07 mM for maltopentaose (glucoamylase G1) [Nagasaka 1998]; 0.071 mM for maltopentaose (glucoamylase G2) [Nagasaka 1998]; 0.082 mM for maltotetraose (glucoamylase G4) [Nagasaka 1998]; 0.083 mM for maltotetraose (glucoamylase G5) [Nagasaka 1998]; 0.088 mM for maltotetraose (glucoamylase G3) [Nagasaka 1998]; 0.095 mM for maltotetraose (glucoamylase G1 or G2) [Nagasaka 1998]; 0.16 mM for amylopectin (glucoamylase G5) [Nagasaka 1998]; 0.17 mM for amylopectin (glucoamylase G4) [Nagasaka 1998]; 0.21 mM for maltotriose (glucoamylase G1, G2 or G3) [Nagasaka 1998]; 0.23 mM for maltotriose (glucoamylase G4) [Nagasaka 1998]; 0.24 mM for maltotriose (glucoamylase G5) [Nagasaka 1998]; 0.62 mM for glycogen (glucoamylase G5) [Nagasaka 1998]; 0.63 mM for glycogen (glucoamylase G4) [Nagasaka 1998]; 0.67 mM for maltose (glucoamylase G4 and G5) [Nagasaka 1998]; 0.68 mM for maltose (glucoamylase G1 and G2) [Nagasaka 1998]; 0.69 mM for maltose (glucoamylase G3) [Nagasaka 1998]
KM in Athelia rolfsii: 15.4 mM for panose (glucoamylase G1) [Nagasaka 1998]; 15.8 mM for panose (glucoamylase G2) [Nagasaka 1998]; 16.7 mM for panose (glucoamylase G4) [Nagasaka 1998]; 16.9 mM for panose (glucoamylase G5) [Nagasaka 1998]; 17.2 mM for panose (glucoamylase G3) [Nagasaka 1998]; 20 mM for isomaltose (glucoamylase G1) [Nagasaka 1998]; 20.1 mM for isomaltose (glucoamylase G2) [Nagasaka 1998]; 20.4 mM for isomaltose (glucoamylase G3) [Nagasaka 1998]; 21.7 mM for isomaltose (glucoamylase G4) [Nagasaka 1998]; 23 mM for isomaltose (glucoamylase G5) [Nagasaka 1998]
Specific activity in Athelia rolfsii: 29 µmol/min/mg (enzyme form G4) [Nagasaka 1998]; 38 µmol/min/mg (enzyme form G3) [Nagasaka 1998]; 39 µmol/min/mg (enzyme form G2) [Nagasaka 1998]; 41 µmol/min/mg (enzyme form G1) [Nagasaka 1998]; 44 µmol/min/mg (enzyme form G4) [Nagasaka 1998]; 47 µmol/min/mg (enzyme form G5) [Nagasaka 1998]
Post-translational modification in Athelia rolfsii: glycoprotein (glucoamylase G1 contains 8.1% carbohydrate, glucoamylase G2 contains 7.6% carbohydrate, glucoamylase G3 contains 8.0% carbohydrate, glucoamylase G4 and G5 contain 7.5% carbohydrate) [Nagasaka 1998]
Subunits in Athelia rolfsii: x * 72000, glucoamylase 2, SDS-PAGE [Nagasaka 1998]; x * 74000, glucoamylase G3, SDS-PAGE [Nagasaka 1998]; x * 73000, glucoamylase 1, SDS-PAGE [Nagasaka 1998]; x * 58000, glucoamylase G4, SDS-PAGE [Nagasaka 1998]; x * 57000, glucoamylase G5, SDS-PAGE [Nagasaka 1998]; monomer (1 * 79000, glucoamylase G3, SDS-PAGE) [Nagasaka 1998]; monomer (1 * 78000, glucoamylase 1 and 2, SDS-PAGE) [Nagasaka 1998]; monomer (1 * 69000, glucoamylase G5, SDS-PAGE) [Nagasaka 1998]; monomer (1 * 70000, glucoamylase G4, SDS-PAGE) [Nagasaka 1998]
Molecular weight in Athelia rolfsii: 57000 Da (x * 57000, glucoamylase G5, SDS-PAGE) [Nagasaka 1998]; 58000 Da (x * 58000, glucoamylase G4, SDS-PAGE) [Nagasaka 1998]; 69000 Da (1 * 69000, glucoamylase G5, SDS-PAGE) [Nagasaka 1998]; 70000 Da (1 * 70000, glucoamylase G4, SDS-PAGE) [Nagasaka 1998]; 72000 Da (x * 72000, glucoamylase 2, SDS-PAGE) [Nagasaka 1998]; 73000 Da (x * 73000, glucoamylase 1, SDS-PAGE) [Nagasaka 1998]; 74000 Da (glucoamylase G3, SDS-PAGE) [Nagasaka 1998]; 78000 Da (1 * 78000, glucoamylase 1 and 2, SDS-PAGE) [Nagasaka 1998]; 79000 Da (1 * 79000, glucoamylase G3, SDS-PAGE) [Nagasaka 1998]
Temperature optimum in Athelia rolfsii: 65 °C (hydrolysis of raw starch, enzyme form G1, G2, and G3) [Nagasaka 1998]
pH stability in Athelia rolfsii: 3-8 (30°C, 24 h, stable) [Nagasaka 1998]
Thermal stability in Athelia rolfsii: 55 °C (10 min, pH 4.0, enzyme form G1, G2, G3, G4 and G5, stable up to) [Nagasaka 1998]
Purification in Athelia rolfsii: 5 forms of glucoamylase: G1-G5 [Nagasaka 1998]

Protein in Saccharomyces cerevisiae 'var. diastaticus': studied in [Pretorius 1986, Tucker 1984, Kumar 2009]; an amylolytic strain, gene STA1 [Latorre-Garcia 2005]; STA1 (P04065) (gene STA1, different strains) [Adam 2004]; hybrid strain CL-9 [Peres 2006]
Natural substrates and products in Saccharomyces cerevisiae 'var. diastaticus': starch + H2O -> starch + beta-D-glucose (soluble starch) [Adam 2004]; starch + H2O -> D-glucose + ? (the enzyme plays a role in the saccharification and fermentation of amylaceous substrates, notably in high cell density processes) [Peres 2006]
Substrates and products in Saccharomyces cerevisiae 'var. diastaticus': dextrin + H2O -> ? [Tucker 1984]; maltose + H2O -> 2 beta-D-glucose [Tucker 1984]; pullulan + H2O -> ? (no activity) [Tucker 1984]; starch + H2O -> starch + beta-D-glucose (the native enzyme shows low activity with raw starch due to a lack in starch binding domain) [Latorre-Garcia 2005]; the enzyme binds poorly to insoluble starch [Adam 2004]; starch + H2O -> D-glucose + ? (soluble starch) [Peres 2006]; p-nitrophenyl-alpha-D-glucopyranoside + H2O -> p-nitrophenol + D-glucose [Kumar 2009]
Metals and ions in Saccharomyces cerevisiae 'var. diastaticus': Ba2+ (stimulates activity) [Kumar 2009]; Ca2+ (stimulates activity) [Kumar 2009]; Co2+ (stimulates activity) [Kumar 2009]; Cu2+ (inhibitor and activator) [Kumar 2009]; Fe2+ (stimulates activity) [Kumar 2009]; Mg2+ (stimulates activity) [Kumar 2009]; Mn2+ (inhibitor and activator) [Kumar 2009]; Na+ (stimulates activity) [Kumar 2009]; Sn2+ (stimulates activity) [Kumar 2009]; Zn2+ (inhibitor and activator) [Kumar 2009]
Inhibitors (-) in Saccharomyces cerevisiae 'var. diastaticus': 1,2,7-trihydroxyindolizidine [Kumar 2009]; 1,7-dihydroxyindolizidine [Kumar 2009]; 1-deoxynojirimycin [Kumar 2009]; 2-Amino-2-ethyl-1,3-propanediol [Kumar 2009]; 2-epilentiginosine [Kumar 2009]; 4-chloromercuribenzoate [Kumar 2009]; Ag+ [Kumar 2009]; Al3+ [Kumar 2009]; alpha-cyclodextrin [Kumar 2009]; amino alcohols [Kumar 2009]; beta-cyclodextrin [Kumar 2009]; Ca2+ [Kumar 2009]; castanospermine [Kumar 2009]; Cd2+ [Kumar 2009]; Cu2+ [Kumar 2009]; EDTA [Kumar 2009]; Fe3+ [Kumar 2009]; gamma-cyclodextrin [Kumar 2009]; Guanidine-HCl [Kumar 2009]; Hg2+ [Kumar 2009]; iodoacetate [Kumar 2009]; lentiginosine [Kumar 2009]; maltitol [Kumar 2009]; Mn2+ [Kumar 2009]; N-bromosuccinimide [Kumar 2009]; Ni2+ [Kumar 2009]; Pb2+ [Kumar 2009]; trestatin [Kumar 2009]; Tris [Kumar 2009]; Urea [Kumar 2009]; Zn2+ [Kumar 2009]
KM in Saccharomyces cerevisiae 'var. diastaticus': 18 mM for maltose [Tucker 1984]
Specific activity in Saccharomyces cerevisiae 'var. diastaticus': activity in different strains [Adam 2004]
Expression in Saccharomyces cerevisiae 'var. diastaticus': down-regulated (repressed expression by glucose) [Kumar 2009]
Localisation in Saccharomyces cerevisiae 'var. diastaticus': extracellular [Pretorius 1986]; extracellular (the enzyme is secreted from the cells) [Adam 2004]; cell surface (the extracellular enzyme is attached to the cell wall) [Peres 2006]; extracellular (secretion) [Peres 2006]
Source tissue in Saccharomyces cerevisiae 'var. diastaticus': culture medium [Tucker 1984]; cell culture (cell culture growth conditions, optimization, partition factors, overview) [Peres 2006]
Post-translational modification in Saccharomyces cerevisiae 'var. diastaticus': glycoprotein (Sta1p is hyperglycosylized, over 80% carbohydrate content) [Adam 2004]; glycoprotein [Peres 2006, Kumar 2009]
Variants in Saccharomyces cerevisiae 'var. diastaticus': construction of a mutant enzymes with improved catalytic activity with substrate starch by introduction of the starch binding domain from the glucoamylase of Aspergillus niger, overview [Latorre-Garcia 2005]
Subunits in Saccharomyces cerevisiae 'var. diastaticus': dimer (2 * 186000, SDS-PAGE) [Tucker 1984]; structure analysis of Sta1p, modelling [Adam 2004]; oligomer (x * 80000, SDS-PAGE) [Adam 2004]
Molecular weight in Saccharomyces cerevisiae 'var. diastaticus': 186000 Da (2 * 186000, SDS-PAGE) [Tucker 1984]; 306000 Da (gel filtration) [Tucker 1984]; 80000 Da (x * 80000, SDS-PAGE) [Adam 2004]; 300000 Da (native PAGE) [Adam 2004]; values of 150000, 68000, 84000, 79000 [Kumar 2009]
pH optimum in Saccharomyces cerevisiae 'var. diastaticus': 5.5 [Tucker 1984]; 4-4.5 [Peres 2006]
pH range in Saccharomyces cerevisiae 'var. diastaticus': 4-7 (pH 4.0: about 80% of maximal activity, pH 7.0: about 45% of maximal activity) [Tucker 1984]; 2-8 [Peres 2006]
Temperature optimum in Saccharomyces cerevisiae 'var. diastaticus': 50-60 °C [Peres 2006]
Temperature range in Saccharomyces cerevisiae 'var. diastaticus': 40-70 °C (about 40% of maximal activity at 40°C and at 70°C) [Tucker 1984]; 30-70 °C [Peres 2006]
Thermal stability in Saccharomyces cerevisiae 'var. diastaticus': 50 °C (60 min, 50% loss of activity) [Tucker 1984]; 55 °C (60 min, 60% loss of activity) [Tucker 1984]; 60 °C (60 min, 90% loss of activity) [Tucker 1984]
Cloning in Saccharomyces cerevisiae 'var. diastaticus': expression of the chimeric mutant enzyme in Saccharomyces cerevisiae strain Y428 [Latorre-Garcia 2005]; gene STA1, DNA and amino acid sequence determination and analysis, homology modelling [Adam 2004]
Purification in Saccharomyces cerevisiae 'var. diastaticus': partially [Adam 2004]; ultrafiltration, ion exchange and gel filtration [Kumar 2009]
Application in Saccharomyces cerevisiae 'var. diastaticus': biotechnology (improvement of the yeast enzyme for starch degradation in biotechnological applications by introduction of the starch binding domain from the glucoamylase of Aspergillus niger, chimeric enzyme in Saccharomyces cerevisiae strain Y428, overview) [Latorre-Garcia 2005]; industry (glucoamylases have been used with alpha-amylases for the industrial conversion of starch into glucose, intact cells of thermotolerant yeasts can be used as colloidal biocatalysts in starch degradation processes) [Peres 2006]; food industry (ethanol production, production of sugars) [Kumar 2009]
Names used in Saccharomyces cerevisiae 'var. diastaticus': glucoamylase [Latorre-Garcia 2005, Adam 2004, Peres 2006, Kumar 2009]; Sta1p [Latorre-Garcia 2005]

Protein in Thermochaetoides thermophila: studied in [Chen 2005, Kumar 2009]; gla (Q0H9W2) (a soil-borne thermophilic fungus, gene gla) [Chen 2007b]
Substrates and products in Thermochaetoides thermophila: starch + H2O -> starch + beta-D-glucose [Chen 2005]; starch + H2O -> beta-D-glucose + ? (soluble starch) [Chen 2007b]; p-nitrophenyl-alpha-D-glucopyranoside + H2O -> p-nitrophenol + D-glucose [Kumar 2009]
Metals and ions in Thermochaetoides thermophila: Ca2+ (20% activation at 1 mM) [Chen 2005]; K+ (10% activation at 1 mM) [Chen 2005]; no effect by Mg2+ at 1 mM [Chen 2005]; Na+ (12% activation at 1 mM) [Chen 2005]; Ba2+ (stimulates activity) [Kumar 2009]; Ca2+ (stimulates activity) [Kumar 2009]; Co2+ (stimulates activity) [Kumar 2009]; Cu2+ (inhibitor and activator) [Kumar 2009]; Fe2+ (stimulates activity) [Kumar 2009]; Mg2+ (stimulates activity) [Kumar 2009]; Mn2+ (inhibitor and activator) [Kumar 2009]; Na+ (stimulates activity) [Kumar 2009]; Sn2+ (stimulates activity) [Kumar 2009]; Zn2+ (inhibitor and activator) [Kumar 2009]
Inhibitors (-) in Thermochaetoides thermophila: Ag+ (complete inhibition at 1 mM) [Chen 2005]; Cu2+ (12% inhibition at 1 mM) [Chen 2005]; Fe2+ (80% inhibition at 1 mM) [Chen 2005]; Hg2+ (complete inhibition at 1 mM) [Chen 2005]; Mn2+ (11% inhibition at 1 mM) [Chen 2005]; poor inhibition by Ba2+ at 1 mM [Chen 2005]; Zn2+ (25% inhibition at 1 mM) [Chen 2005]; 1,2,7-trihydroxyindolizidine [Kumar 2009]; 1,7-dihydroxyindolizidine [Kumar 2009]; 1-deoxynojirimycin [Kumar 2009]; 2-Amino-2-ethyl-1,3-propanediol [Kumar 2009]; 2-epilentiginosine [Kumar 2009]; 4-chloromercuribenzoate [Kumar 2009]; Ag+ [Kumar 2009]; Al3+ [Kumar 2009]; alpha-cyclodextrin [Kumar 2009]; amino alcohols [Kumar 2009]; beta-cyclodextrin [Kumar 2009]; Ca2+ [Kumar 2009]; castanospermine [Kumar 2009]; Cd2+ [Kumar 2009]; Cu2+ [Kumar 2009]; EDTA [Kumar 2009]; Fe3+ [Kumar 2009]; gamma-cyclodextrin [Kumar 2009]; Guanidine-HCl [Kumar 2009]; Hg2+ [Kumar 2009]; iodoacetate [Kumar 2009]; lentiginosine [Kumar 2009]; maltitol [Kumar 2009]; Mn2+ [Kumar 2009]; N-bromosuccinimide [Kumar 2009]; Ni2+ [Kumar 2009]; Pb2+ [Kumar 2009]; trestatin [Kumar 2009]; Tris [Kumar 2009]; Urea [Kumar 2009]; Zn2+ [Kumar 2009]
Specific activity in Thermochaetoides thermophila: 71.2 µmol/min/mg (purified enzyme) [Chen 2005]; 16.73 µmol/min/mg (recombinant enzyme in Pichia pastoris) [Chen 2007b]
Localisation in Thermochaetoides thermophila: extracellular (the enzyme is secreted to the culture medium) [Chen 2005]
Source tissue in Thermochaetoides thermophila: mycelium [Chen 2007b]
Post-translational modification in Thermochaetoides thermophila: glycoprotein [Chen 2007b, Kumar 2009]
Subunits in Thermochaetoides thermophila: monomer (1 * 64000, SDS-PAGE) [Chen 2005]; x * 66000, recombinant enzyme, SDS-PAGE [Chen 2007b]
Molecular weight in Thermochaetoides thermophila: 64000 Da (1 * 64000, SDS-PAGE) [Chen 2005]; 65400 Da (gel filtration and native PAGE) [Chen 2005]; 66000 Da (x * 66000, recombinant enzyme, SDS-PAGE) [Chen 2007b]; 64000 Da (SDS-PAGE, assumed) [Kumar 2009]
pH optimum in Thermochaetoides thermophila: 4 [Chen 2005]; 4.5-5 [Chen 2007b]
pH range in Thermochaetoides thermophila: 2.5-9 (30% of maximal activity at pH 3.0 and pH 8.5, 50% of maximal activity at pH 3.5 and pH 7.0) [Chen 2005]; 4 [Kumar 2009]
Temperature optimum in Thermochaetoides thermophila: 65 °C [Chen 2005, Chen 2007b, Kumar 2009]
pH stability in Thermochaetoides thermophila: 3.5-8 (stable at pH 3.0-8.0, about 50% remaining activity at pH 3.0 and pH 10.0, 30% at pH 2.5 and pH 11.0) [Chen 2005]
Thermal stability in Thermochaetoides thermophila: 50-60 °C (stable at, purified enzyme) [Chen 2005]; 65 °C (60 min, 50% activity remaining of purified enzyme) [Chen 2005]; 70 °C (30 min, 40% activity remaining of purified enzyme) [Chen 2005]; 60 °C (purified recombinant enzyme, stable) [Chen 2007b]; 70 °C (purified recombinant enzyme, 60 min, 80% remaining activity) [Chen 2007b]; 80 °C (purified recombinant enzyme, half-life is 40 min) [Chen 2007b]; 90 °C (purified recombinant enzyme, half-life is 10 min) [Chen 2007b]
Cloning in Thermochaetoides thermophila: gene gla, DNA and amino acid sequence determination and anaylsis, phylogenetic tree, functional overexpression in Pichia pastoris strain GS115, secretion to the culture supernatant [Chen 2007b]
Purification in Thermochaetoides thermophila: native soluble enzyme from culture medium 16.3 fold to homogeneity by ammonium sulfate fractionation, ion exchange and hydrophobic interaction chromatography, and gel filtration [Chen 2005]; recombinant enzyme from Pichia pastoris strain GS115 culture supernatant [Chen 2007b]; ammonium sulfate precipitation, anion exchange, hydrophobic interaction chromatography [Kumar 2009]
Application in Thermochaetoides thermophila: biotechnology (the enzyme might be useful in biotechnological processes) [Chen 2005]; industry (the enzyme is used in industrial starch degradation) [Chen 2005]; food industry (ethanol production, production of sugars) [Kumar 2009]
Names used in Thermochaetoides thermophila: exo-1,4-alpha-D-glucanohydrolase [Chen 2005]; glucoamylase [Chen 2005, Chen 2007b, Kumar 2009]

Protein in Saccharomycopsis fibuligera: studied in [Sauer 2000, Kumar 2009, Natalia 2011]; GLU1 (P08017), glu 0111 (Q8TFE5) (GLU1 (P08017): Glu1 precursor; glu 0111 (Q8TFE5): Glu-1.1 precursor) [Sevcik 2006]
Reaction and mechanism in Saccharomycopsis fibuligera: (alpha-D-glucopyranosyl-(1-4))n-alpha-D-glucopyranose + H2O = (alpha-D-glucopyranosyl-(1-4))n-1-alpha-D-glucopyranose + beta-D-glucopyranose (active site structure, catalytic residue is Tyr464, catalytic domain and raw starch binding site) [Sevcik 2006]
Natural substrates and products in Saccharomycopsis fibuligera: starch + H2O -> beta-D-glucose + ? [Sauer 2000]; starch + H2O -> starch + beta-D-glucose [Sevcik 2006]
Substrates and products in Saccharomycopsis fibuligera: p-nitrophenyl-alpha-D-glucopyranoside + H2O -> p-nitrophenol + D-glucose [Kumar 2009]
Metals and ions in Saccharomycopsis fibuligera: Ba2+ (stimulates activity) [Kumar 2009]; Ca2+ (stimulates activity) [Kumar 2009]; Co2+ (stimulates activity) [Kumar 2009]; Cu2+ (inhibitor and activator) [Kumar 2009]; Fe2+ (stimulates activity) [Kumar 2009]; Mg2+ (stimulates activity) [Kumar 2009]; Mn2+ (inhibitor and activator) [Kumar 2009]; Na+ (stimulates activity) [Kumar 2009]; Sn2+ (stimulates activity) [Kumar 2009]; Zn2+ (inhibitor and activator) [Kumar 2009]
Inhibitors (-) in Saccharomycopsis fibuligera: 1,2,7-trihydroxyindolizidine [Kumar 2009]; 1,7-dihydroxyindolizidine [Kumar 2009]; 1-deoxynojirimycin [Kumar 2009]; 2-Amino-2-ethyl-1,3-propanediol [Kumar 2009]; 2-epilentiginosine [Kumar 2009]; 4-chloromercuribenzoate [Kumar 2009]; Ag+ [Kumar 2009]; Al3+ [Kumar 2009]; alpha-cyclodextrin [Kumar 2009]; amino alcohols [Kumar 2009]; beta-cyclodextrin [Kumar 2009]; Ca2+ [Kumar 2009]; castanospermine [Kumar 2009]; Cd2+ [Kumar 2009]; Cu2+ [Kumar 2009]; EDTA [Kumar 2009]; Fe3+ [Kumar 2009]; gamma-cyclodextrin [Kumar 2009]; Guanidine-HCl [Kumar 2009]; Hg2+ [Kumar 2009]; iodoacetate [Kumar 2009]; lentiginosine [Kumar 2009]; maltitol [Kumar 2009]; Mn2+ [Kumar 2009]; N-bromosuccinimide [Kumar 2009]; Ni2+ [Kumar 2009]; Pb2+ [Kumar 2009]; trestatin [Kumar 2009]; Tris [Kumar 2009]; Urea [Kumar 2009]; Zn2+ [Kumar 2009]; acarbose [Natalia 2011]
IC50 in Saccharomycopsis fibuligera: 0.005 mM for acarbose (pH 6.0, 50°C) [Natalia 2011]
Localisation in Saccharomycopsis fibuligera: extracellular (enzyme secretion) [Sevcik 2006]
Post-translational modification in Saccharomycopsis fibuligera: glycoprotein [Sevcik 2006, Kumar 2009]
Variants in Saccharomycopsis fibuligera: H447A (site-directed mutagenesis, structure analysis compared to the wild-type, crystal structure) [Sevcik 2006]; H447A/D450A (site-directed mutagenesis, structure analysis compared to the wild-type, crystal structure) [Sevcik 2006]; R15A (site-directed mutagenesis, structure analysis compared to the wild-type, crystal structure) [Sevcik 2006]; T462A (site-directed mutagenesis, structure analysis compared to the wild-type, crystal structure) [Sevcik 2006]
Subunits in Saccharomycopsis fibuligera: the enzyme consists of a catalytic domain and a starch binding domain connected by an O-glycosylated peptide linker located at the N-terminus, the enzyme contains 7 subsites for substrate binding [Sevcik 2006]; x * 56000, SDS-PAGE, x * 56583, mass spectrometry [Natalia 2011]
Molecular weight in Saccharomycopsis fibuligera: 57000 Da (SDS-PAGE, assumed) [Kumar 2009]; 56000 Da (x * 56000, SDS-PAGE, x * 56583, mass spectrometry) [Natalia 2011]; 56583 Da (x * 56000, SDS-PAGE, x * 56583, mass spectrometry) [Natalia 2011]
pH optimum in Saccharomycopsis fibuligera: 5.6 (assay at) [Sevcik 2006]; 5.6-6.4 [Natalia 2011]
pH range in Saccharomycopsis fibuligera: 4-7.5 (activity range, 75% of maximal activity at pH 4.8 and 6.8, profile overview) [Natalia 2011]
Temperature optimum in Saccharomycopsis fibuligera: 40 °C (assay at) [Sevcik 2006]; 50 °C [Natalia 2011]
Temperature range in Saccharomycopsis fibuligera: 25-65 °C (activity range, maximal activity at 50°C, 75% of maximal activity at 60°C, profile overview) [Natalia 2011]
Crystal structure in Saccharomycopsis fibuligera: purified recombinant nonglycosylated enzyme, 10 mg/ml protein in 50 mM acetate, pH 5.4, with 15% PEG 8000, X-ray diffraction structure determination and analysis at 1.1-1.6 A resolution, modelling [Sevcik 2006]
Cloning in Saccharomycopsis fibuligera: expression of wild-type and mutant enzymes in Saccharomyces cerevisiae strain AH22, secretion of recombinant enzymes [Sevcik 2006]
Purification in Saccharomycopsis fibuligera: recombinant wild-type and mutant enzymes from Saccharomyces cerevisiae strain AH22 medium by gel filtration and ion exchange chromatography to homogeneity [Sevcik 2006]; ion exchange, gel filtration [Kumar 2009]; native enzyme [Natalia 2011]
Application in Saccharomycopsis fibuligera: food industry (ethanol production, production of sugars) [Kumar 2009]
Names used in Saccharomycopsis fibuligera: GA [Sauer 2000]; alpha-1,4-D-glucan glucohydrolase [Sevcik 2006]; Glu-1.1 [Sevcik 2006]; Glu-A [Sevcik 2006]; Glu1 [Sevcik 2006]; Glucan 1,4-alpha-glucosidase [Sevcik 2006]; glucoamylase [Sevcik 2006, Kumar 2009, Natalia 2011]; GLL1 [Natalia 2011]

Protein in Aspergillus terreus: studied in [Ali 1991, Ghose 1990, Norouzian 2005, Kumar 2009]
Reaction and mechanism in Aspergillus terreus: (alpha-D-glucopyranosyl-(1-4))n-alpha-D-glucopyranose + H2O = (alpha-D-glucopyranosyl-(1-4))n-1-alpha-D-glucopyranose + beta-D-glucopyranose (cleavage of alpha-1,4-linkages is preferred to cleavage of alpha-1,6-linkages) [Norouzian 2005]
Natural substrates and products in Aspergillus terreus: starch + H2O -> beta-D-glucose + ? (the starch binding domain of glucoamylase plays an active role in hydrolyzing raw starch and supports the enzyme adsorption to the cell wall where local increase of enzyme concentration may result in enhanced glucose flow to the cell) [Norouzian 2005]; starch + H2O -> starch + beta-D-glucose (the enzyme is required for degradation of raw starch) [Norouzian 2005]
Substrates and products in Aspergillus terreus: maltose + H2O -> 2 glucose [Ali 1991]; maltotriose + H2O -> maltose + glucose [Ali 1991]; starch + H2O -> glucose + ? [Ali 1991]; amylopectin + H2O -> D-glucose + ? [Ghose 1990]; amylose + H2O -> glucose + ? [Ghose 1990]; starch + H2O -> glucose + ? (soluble) [Ghose 1990]; starch + H2O -> beta-D-glucose + ? (the enzyme hydrolyzes alpha-1,4 glycosidic linkages in raw, sparsely soluble or soluble starches and related oligosaccharides with the inversion of the anomeric configuration to produce beta-glucose) [Norouzian 2005]; starch + H2O -> starch + beta-D-glucose [Norouzian 2005]; p-nitrophenyl-alpha-D-glucopyranoside + H2O -> p-nitrophenol + D-glucose [Kumar 2009]
Metals and ions in Aspergillus terreus: Ca2+ (stimulates) [Ali 1991]; Mg2+ (stimulates) [Ali 1991]; Ba2+ (stimulates activity) [Kumar 2009]; Ca2+ (stimulates activity) [Kumar 2009]; Co2+ (stimulates activity) [Kumar 2009]; Cu2+ (inhibitor and activator) [Kumar 2009]; Fe2+ (stimulates activity) [Kumar 2009]; Mg2+ (stimulates activity) [Kumar 2009]; Mn2+ (inhibitor and activator) [Kumar 2009]; Na+ (stimulates activity) [Kumar 2009]; Sn2+ (stimulates activity) [Kumar 2009]; Zn2+ (inhibitor and activator) [Kumar 2009]
Inhibitors (-) in Aspergillus terreus: Ag+ [Ali 1991, Kumar 2009]; Hg2+ [Ali 1991, Kumar 2009]; 1,2,7-trihydroxyindolizidine [Kumar 2009]; 1,7-dihydroxyindolizidine [Kumar 2009]; 1-deoxynojirimycin [Kumar 2009]; 2-Amino-2-ethyl-1,3-propanediol [Kumar 2009]; 2-epilentiginosine [Kumar 2009]; 4-chloromercuribenzoate [Kumar 2009]; Al3+ [Kumar 2009]; alpha-cyclodextrin [Kumar 2009]; amino alcohols [Kumar 2009]; beta-cyclodextrin [Kumar 2009]; Ca2+ [Kumar 2009]; castanospermine [Kumar 2009]; Cd2+ [Kumar 2009]; Cu2+ [Kumar 2009]; EDTA [Kumar 2009]; Fe3+ [Kumar 2009]; gamma-cyclodextrin [Kumar 2009]; Guanidine-HCl [Kumar 2009]; iodoacetate [Kumar 2009]; lentiginosine [Kumar 2009]; maltitol [Kumar 2009]; Mn2+ [Kumar 2009]; N-bromosuccinimide [Kumar 2009]; Ni2+ [Kumar 2009]; Pb2+ [Kumar 2009]; trestatin [Kumar 2009]; Tris [Kumar 2009]; Urea [Kumar 2009]; Zn2+ [Kumar 2009]
Expression in Aspergillus terreus: up-regulated (about several 100fold increase in expression by starch) [Kumar 2009]
Localisation in Aspergillus terreus: extracellular [Ghose 1990, Norouzian 2005]; cell wall (the enzyme is adsorbed to the cell wall) [Norouzian 2005]
Post-translational modification in Aspergillus terreus: glycoprotein [Ali 1991, Norouzian 2005]; glycoprotein (O-glycosylation) [Norouzian 2005]
Subunits in Aspergillus terreus: the enzyme consists of a catalytic domain and a starch binding domain connected by an O-glycosylated peptide linker located at the N-terminus [Norouzian 2005]; fungal glucoamylases contain up to 7 subsites for substrate binding with highly varying affinity, the enzymes have two domains, namely a catalytic domain and a starch binding domain, the two domains are connected by an O-glycosylated polypeptide linker located at the N-terminus [Norouzian 2005]
pH optimum in Aspergillus terreus: 4 [Ali 1991]; 5 [Ghose 1990]
pH range in Aspergillus terreus: 2-8 (pH 2.0: about 60% of maximal activity, pH 8.0: about 50% of maximal activity) [Ghose 1990]
pH stability in Aspergillus terreus: 3-7 (stable) [Ali 1991, Ghose 1990, Norouzian 2005]; 3-8 (stable) [Ghose 1990]; 3-7 (stable at) [Norouzian 2005]
Thermal stability in Aspergillus terreus: 60 °C (1 h, stable) [Ghose 1990]; 65 °C (60 min, 2.5% loss of activity) [Ghose 1990]; 70 °C (1 h, about 50% loss of activity) [Ghose 1990]
Application in Aspergillus terreus: food industry (ethanol production, production of sugars) [Kumar 2009]
Names used in Aspergillus terreus: amyloglucosidase [Norouzian 2005]; GA [Norouzian 2005]; gamma-amylase [Norouzian 2005]; glucoamylase [Norouzian 2005, Kumar 2009]

Protein in Trichoderma reesei: studied in [Norouzian 2005, Bott 2008, Kumar 2009]; A0A024SN40 [Jonathan 2016]
Reaction and mechanism in Trichoderma reesei: (alpha-D-glucopyranosyl-(1-4))n-alpha-D-glucopyranose + H2O = (alpha-D-glucopyranosyl-(1-4))n-1-alpha-D-glucopyranose + beta-D-glucopyranose (cleavage of alpha-1,4-linkages is preferred to cleavage of alpha-1,6-linkages) [Norouzian 2005]
Natural substrates and products in Trichoderma reesei: starch + H2O -> beta-D-glucose + ? (the starch binding domain of glucoamylase plays an active role in hydrolyzing raw starch and supports the enzyme adsorption to the cell wall where local increase of enzyme concentration may result in enhanced glucose flow to the cell) [Norouzian 2005]; starch + H2O -> starch + beta-D-glucose (the enzyme is required for degradation of raw starch) [Norouzian 2005]
Substrates and products in Trichoderma reesei: starch + H2O -> beta-D-glucose + ? (the enzyme hydrolyzes alpha-1,4 glycosidic linkages in raw, sparsely soluble or soluble starches and related oligosaccharides with the inversion of the anomeric configuration to produce beta-glucose) [Norouzian 2005]; starch + H2O -> starch + beta-D-glucose [Norouzian 2005]; p-nitrophenyl-alpha-D-glucopyranoside + H2O -> p-nitrophenol + D-glucose [Kumar 2009]; starch + H2O -> D-glucose + ? [Kumar 2009]; branched glucooligosaccharides with a DP between five and twelve are produced from potato amylopectin digestion by alpha-amylase from Bacillus licheniformis and used as substrates for comparing their degradation by the glucoamylase GA2 from Hypocrea jecorina, analysis of the mode of action of the glucoamylase, substrate specificity, overview. The majority of branched gluco-oligosaccharides larger than DP7 have multiple branching points. The enzyme is active versus alpha-1,4- and alpha-1,6-linkages [Jonathan 2016]
Metals and ions in Trichoderma reesei: Ca2+ [Bott 2008]; Ba2+ (stimulates activity) [Kumar 2009]; Ca2+ (stimulates activity) [Kumar 2009]; Co2+ (stimulates activity) [Kumar 2009]; Cu2+ (inhibitor and activator) [Kumar 2009]; Fe2+ (stimulates activity) [Kumar 2009]; Mg2+ (stimulates activity) [Kumar 2009]; Mn2+ (inhibitor and activator) [Kumar 2009]; Na+ (stimulates activity) [Kumar 2009]; Sn2+ (stimulates activity) [Kumar 2009]; Zn2+ (inhibitor and activator) [Kumar 2009]
Inhibitors (-) in Trichoderma reesei: 1,2,7-trihydroxyindolizidine [Kumar 2009]; 1,7-dihydroxyindolizidine [Kumar 2009]; 1-deoxynojirimycin [Kumar 2009]; 2-Amino-2-ethyl-1,3-propanediol [Kumar 2009]; 2-epilentiginosine [Kumar 2009]; 4-chloromercuribenzoate [Kumar 2009]; Ag+ [Kumar 2009]; Al3+ [Kumar 2009]; alpha-cyclodextrin [Kumar 2009]; amino alcohols [Kumar 2009]; beta-cyclodextrin [Kumar 2009]; Ca2+ [Kumar 2009]; castanospermine [Kumar 2009]; Cd2+ [Kumar 2009]; Cu2+ [Kumar 2009]; EDTA [Kumar 2009]; Fe3+ [Kumar 2009]; gamma-cyclodextrin [Kumar 2009]; Guanidine-HCl [Kumar 2009]; Hg2+ [Kumar 2009]; iodoacetate [Kumar 2009]; lentiginosine [Kumar 2009]; maltitol [Kumar 2009]; Mn2+ [Kumar 2009]; N-bromosuccinimide [Kumar 2009]; Ni2+ [Kumar 2009]; Pb2+ [Kumar 2009]; trestatin [Kumar 2009]; Tris [Kumar 2009]; Urea [Kumar 2009]; Zn2+ [Kumar 2009]
KM in Trichoderma reesei: for starch (value is 0.11 mg/ml) [Kumar 2009]
Localisation in Trichoderma reesei: cell wall (the enzyme is adsorbed to the cell wall) [Norouzian 2005]; extracellular [Norouzian 2005]
Source tissue in Trichoderma reesei: commercial preparation [Jonathan 2016]
Post-translational modification in Trichoderma reesei: glycoprotein [Norouzian 2005]; glycoprotein (O-glycosylation) [Norouzian 2005]
Subunits in Trichoderma reesei: the enzyme consists of a catalytic domain and a starch binding domain connected by an O-glycosylated peptide linker located at the N-terminus [Norouzian 2005]; fungal glucoamylases contain up to 7 subsites for substrate binding with highly varying affinity, the enzymes have two domains, namely a catalytic domain and a starch binding domain, the two domains are connected by an O-glycosylated polypeptide linker located at the N-terminus [Norouzian 2005]
Molecular weight in Trichoderma reesei: 66000 Da (SDS-PAGE, assumed) [Kumar 2009]
pH optimum in Trichoderma reesei: 5.5 [Kumar 2009]; 4.5 (assay at) [Jonathan 2016]
Temperature optimum in Trichoderma reesei: 70 °C [Norouzian 2005, Kumar 2009]; 32 °C (assay at) [Jonathan 2016]
pI in Trichoderma reesei: 4 [Kumar 2009]
Thermal stability in Trichoderma reesei: 99 °C (purified enzyme, pH 4.5, 10 min, inactivation) [Jonathan 2016]
Crystal structure in Trichoderma reesei: X-ray crystallography, in two different space groups, at 1.85 and 1.90 A resolution [Bott 2008]
Purification in Trichoderma reesei: ammonium sulfate precipitation, gel filtration and ion exchange [Kumar 2009]
Application in Trichoderma reesei: food industry (ethanol production, production of sugars) [Kumar 2009]
Names used in Trichoderma reesei: amyloglucosidase [Norouzian 2005]; GA [Norouzian 2005]; gamma-amylase [Norouzian 2005]; glucoamylase [Norouzian 2005, Bott 2008, Kumar 2009, Jonathan 2016]; alpha-(1,4)-D-glucan glucohydrolase [Bott 2008]; HjGA [Bott 2008]; GA2 [Jonathan 2016]

References:
[Pretorius 1986] Pretorius, I.S.; Chow, T.; Modena, D.; Marmur, J. Molecular cloning and characterization of the STA2 glucoamylase gene of Saccharomyces diastaticus (1986), Mol. Gen. Genet., 203, 29-35.
[Tucker 1984] Tucker, M.; Grohmann, K.; Himmel, M. Isolation and characterization of a glucoamylase from Saccharomyces diastaticus (1984), Biotechnol. Bioeng. Symp., 14, 279-293.
[Nagasaka 1998] Nagasaka, Y.; Kurosawa, K.; Yokota, A.; Tomita, F. Purification and properties of the raw-starch-digesting glucoamylases from Corticium rolfsii (1998), Appl. Microbiol. Biotechnol., 50, 323-330.
[Ali 1991] Ali, S.; Hossain, Z. Characteristics of glucoamylase from Aspergillus terreus (1991), J. Appl. Bacteriol., 71, 144-146.
[Ghose 1990] Ghose, A.; Chatterjee, B.S.; Das, A. Characterization of glucoamylase from Aspergillus terreus 4 (1990), FEMS Microbiol. Lett., 66, 345-350.
[Sauer 2000] Sauer, J.; Sigurskjold, B.W.; Christensen, U.; Frandsen, T.P.; Mirgorodskaya, E.; Harrison, M.; Roepstorff, P.; Svensson, B. Glucoamylase: structure/function relationships, and protein engineering (2000), Biochim. Biophys. Acta, 1543, 275-293.
[Norouzian 2005] Norouzian, D.; Akbarzadeh, A.; Scharer, J.M.; Moo Young, M. Fungal glucoamylases (2005), Biotechnol. Adv., 24, 80-85.
[Sevcik 2006] Sevcik, J.; Hostinova, E.; Solovicova, A.; Gasperik, J.; Dauter, Z.; Wilson, K.S. Structure of the complex of a yeast glucoamylase with acarbose reveals the presence of a raw starch binding site on the catalytic domain (2006), FEBS J., 273, 2161-2171.
[Latorre-Garcia 2005] Latorre-Garcia, L.; Adam, A.C.; Manzanares, P.; Polaina, J. Improving the amylolytic activity of Saccharomyces cerevisiae glucoamylase by the addition of a starch binding domain (2005), J. Biotechnol., 118, 167-176.
[Chen 2005] Chen, J.; Li, D.C.; Zhang, Y.Q.; Zhou, Q.X. Purification and characterization of a thermostable glucoamylase from Chaetomium thermophilum (2005), J. Gen. Appl. Microbiol., 51, 175-181.
[Adam 2004] Adam, A.C.; Latorre-Garcia, L.; Polaina, J. Structural analysis of glucoamylase encoded by the STA1 gene of Saccharomyces cerevisiae (var. diastaticus) (2004), Yeast, 21, 379-388.
[Chen 2007b] Chen, J.; Zhang, Y.Q.; Zhao, C.Q.; Li, A.N.; Zhou, Q.X.; Li, D.C. Cloning of a gene encoding thermostable glucoamylase from Chaetomium thermophilum and its expression in Pichia pastoris (2007), J. Appl. Microbiol., 103, 2277-2284.
[Peres 2006] Peres, M.F.; Souza, C.S.; Thomaz, D.; de Souza, A.R.; Laluce, C. Partitioning of the glucoamylase activity at the cell surfaces in cultures of Saccharomyces (2006), Process Biochem., 41, 20-27.
[Bott 2008] Bott, R.; Saldajeno, M.; Cuevas, W.; Ward, D.; Scheffers, M.; Aehle, W.; Karkehabadi, S.; Sandgren, M.; Hansson, H. Three-dimensional structure of an intact glycoside hydrolase family 15 glucoamylase from Hypocrea jecorina (2008), Biochemistry, 47, 5746-5754.
[Kumar 2009] Kumar, P.; Satyanarayana, T. Microbial glucoamylases: characteristics and applications (2009), Crit. Rev. Biotechnol., 29, 225-255.
[Natalia 2011] Natalia, D.; Vidilaseris, K.; Satrimafitrah, P.; Ismaya, W.; Purka, P.; Permentier, H.; Fibriansah, G.; Puspasari, F.; Nurachman, Z.; Dijkstra, B.; Soemitro, S. Biochemical characterization of a glucoamylase from Saccharomycopsis fibuligera R64 (2011), Biologia, 66, 27-32.
[Jonathan 2016] Jonathan, M.C.; van Brussel, M.; Scheffers, M.S.; Kabel, M.A. Different action patterns of glucoamylases on branched gluco-oligosaccharides from amylopectin (2016), Carbohydr. Polym., 143, 198-203 .